Relations of Homo sapiens NAF1 in Comparative Toxicogenomics Database, through Pathway Commons
Pathway Commons computed the links between genes from records about chemicals. Many just mean that two genes share a chemical or a treatment in the cited papers.

NAF1 has its state changed by OGA.
NAF1 is affected by 17beta-estradiol [PMID 31614463]; 5-fluorouracil [PMID 16510598]; FR900359 [PMID 37730182]; all-trans-retinoic acid [PMID 33167477]; atrazine [PMID 22378314]; bisphenol A [PMID 30816183, 32528016, 33670352]; bortezomib [PMID 20977926]; caffeine [PMID 35688186]; coumarin [PMID 35688186]; cyclosporin A [PMID 20106945, 25562108]; enzyme inhibitor [PMID 23301498]; methylarsonous acid [PMID 24625837]; polychlorobiphenyl [PMID 21334430]; ribonucleotide; rifampicin [PMID 24552687]; sodium arsenite [PMID 29301061]; valproic acid [PMID 23179753, 29154799].